Caption: The Shh signaling pathway. A) In the absence of signal, the receptor patched (Ptc) is complexed with smoothened (Smo), and Gli exists in a truncated form that acts as a transcriptional repressor [, ]. B) When bound by Shh, Ptc releases Smo, which signals to produce a full-length Gli activator protein. Gli target genes include Gli, Ptc, and genes involved in proliferation and morphogenesis.
Paper: IGF2: Epigenetic regulation and role in development and disease. Wendy Chao, et al. Cytokine Growth Factor Rev. ;19(2):111-120. PMC2314671, F4
Pathway figure: The Shh signaling pathway
